Transcription factor: ASCL2 (achaete-scute family bHLH transcription factor 2)
Species: Homo sapiens
Database: CollecTRI
Content: signed transcription factor to target gene interactions collected from curated and text-mined resources

Activated targets (2):
- CKM (creatine kinase, M-type): GEREDB; PMID 1314394
- ASCL1 (achaete-scute family bHLH transcription factor 1): GEREDB; PMID 15939382

Repressed targets (1):
- PCSK6 (proprotein convertase subtilisin/kexin type 6): GEREDB; PMID 14561729

Targets with no sign in the literature, counted as activated by default (7):
- CXCR4 (C-X-C motif chemokine receptor 4): GEREDB; PMID 12196582
- FGFR3 (fibroblast growth factor receptor 3): ExTRI; PMID 20046871
- EPHB3 (EPH receptor B3): ExTRI; PMID 24707046
- CYP19A1 (cytochrome P450 family 19 subfamily A member 1): ExTRI, GEREDB, NTNU curated; PMID 12917334
- EGR1 (early growth response 1): GEREDB; PMID 12196582
- ME3 (malic enzyme 3): ExTRI; PMID 22904080
- FGFR1 (fibroblast growth factor receptor 1): ExTRI; PMID 22904080
